LexA - Frankineae/Propionibacterineae/Pseudonocardiaceae
Frankineae/Propionibacterineae/Pseudonocardiaceae, RegPrecise 3

Biological process: SOS response
Effector: DNA damage
Regulator family: LexA
Regulator type: Transcription factor
Regulation mode: repressor
Genomes: Frankia sp. EAN1pec (13 genes); Frankia sp. CcI3 (12 genes); Nocardioides sp. JS614 (8 genes); Propionibacterium acnes KPA171202 (2 genes); Acidothermus cellulolyticus 11B (8 genes); Saccharopolyspora erythraea NRRL 2338 (6 genes); Actinosynnema mirum DSM 43827 (12 genes); Saccharomonospora viridis DSM 43017 (9 genes); Nakamurella multipartita DSM 44233 (9 genes)
Most common sites: TCGAACAGGTGTTTGA, TCGAACAGACGTTTGA, TCGAACAGGTGTTCGG, TCGAACTGGTGTTCGC, CCGTTCGGGTGTTCTG, TCGAACGTACGATCGA

Regulated gene orthologs, most conserved first:
- recA (Recombinase A): 8 of 9 genomes (Franean1_6708, Francci3_3525, Noca_2341, Acel_1492, SACE_1736, Amir_1419, Svir_27820, Namu_3994)
- lexA (SOS-response repressor and protease LexA (EC 3.4.21.88)): 8 of 9 genomes (Franean1_1232, Francci3_3510, Noca_3817, Acel_1479, SACE_1760, Amir_3974, Svir_27590, Namu_3979)
- ruvC (Crossover junction endodeoxyribonuclease RuvC (EC 3.1.22.4)): 8 of 9 genomes (Franean1_5146, Francci3_1369, Noca_2385, Acel_1345, SACE_2021, Amir_1692, Svir_15060, Namu_3396)
- ruvA (Holliday junction DNA helicase RuvA): 8 of 9 genomes (Franean1_5145, Francci3_1370, Noca_2386, Acel_1344, SACE_2022, Amir_1691, Svir_15070, Namu_3395)
- ruvB (Holliday junction DNA helicase RuvB): 8 of 9 genomes (Franean1_5144, Francci3_1371, Noca_2387, Acel_1343, SACE_2023, Amir_1690, Svir_15080, Namu_3394)
- recX (Regulatory protein RecX): 7 of 9 genomes (Franean1_1220, Francci3_3524, Noca_2342, Acel_1491, Amir_1420, Svir_27810, Namu_3993)
- uvrD (ATP-dependent DNA helicase II): 6 of 9 genomes (Franean1_5987, Francci3_0647, Noca_3593, PPA1756, Acel_0375, Namu_1258)
- dnaB (Replicative DNA helicase (EC 3.6.1.-)): 4 of 9 genomes (Franean1_7308, Francci3_4518, Svir_39470, Namu_5363)
- dprA (DNA protecting protein DprA): 4 of 9 genomes (Franean1_1158, Francci3_3584, Acel_1548, Amir_5585)
- PF02720 (HNH endonuclease): 3 of 9 genomes (Franean1_3452, Francci3_0067, Namu_3157)
- uvrA (Excinuclease ABC, subunit A): 3 of 9 genomes (Franean1_2057, Noca_2524, Amir_5483)
- hsdR (Type I restriction-modification system, restriction subunit R (EC 3.1.21.3)): 3 of 9 genomes (Francci3_0194, SACE_0868, Amir_0958)
- xerC (Site-specific DNA-tyrosine recombinase, XerC): 2 of 9 genomes (Franean1_1159, Francci3_3583)
- gyrB (Topoisomerase IV, subunit B (EC 5.99.1.-)): 2 of 9 genomes (Amir_2280, Svir_08220)
- gyrA (Topoisomerase IV, subunit A (EC 5.99.1.-)): 2 of 9 genomes (Amir_2281, Svir_08230)
- PPA1757 (Hypothetical protein): 1 of 9 genomes (PPA1757)
